ZDB-PUB-170505-9
Organism: Danio rerio
Type: Gene Ontology causal activity model

Activities in causal order:
1. activity of usp4 [PMID 28468752]
   directly regulates step 2 (smad4a activity) [PMID 28468752]
   is causally upstream of or within step 3 (protein deubiquitination) [PMID 28468752]

2. activity of smad4a [PMID 28468752]
   is causally upstream of or within convergent extension [PMID 28468752]

3. protein deubiquitination
   input: smad4a [PMID 28468752]

Gene products: smad4a, usp4